Rnasel (MGI:MGI:1098272)
GO-CAM causal activity model. Organism: Mus musculus.

Annotated activities:
- Rnasel acts causally upstream of or within regulation of mRNA stability (input Ddit3) [mutant phenotype: PMID 22441668]
- Rnasel acts causally upstream of or within positive regulation of D-glucose import across plasma membrane [mutant phenotype: PMID 22441668]
- Rnasel acts causally upstream of or within fat cell differentiation [genetic interaction: PMID 22441668]
- Rnasel has ribonucleoprotein complex binding; input Ddit3 [direct assay: PMID 22441668]